Reaction: Phoenicoxanthin + 2 Acceptor + 3 H2O = 2 a reduced two electron carrier + 3-Hydroxyechinenone + 2 O2
Not balanced or not checked.
Compounds:
- Phoenicoxanthin (MNXM3530; chebi:80216), C40H52O3, charge 0, SMILES CC1=C(/C=C/C(C)=C/C=C/C(C)=C/C=C/C=C(C)/C=C/C=C(C)/C=C/C2=C(C)C(=O)[C@@H](O)CC2(C)C)C(C)(C)CCC1=O
- Acceptor (MNXM8975; keggC:C00028)
- H2O (WATER; mnx:WATER), H2O, charge 0, SMILES [H]O[H]
- a reduced two electron carrier (MNXM36; metacycM:Donor-H2), H4*, charge 0, SMILES [H][*]([H])([H])[H]
- 3-Hydroxyechinenone (MNXM734801; chebi:80215), C40H54O2, charge 0, SMILES CC1=C(/C=C/C(C)=C/C=C/C(C)=C/C=C/C=C(C)/C=C/C=C(C)/C=C/C2=C(C)C(=O)[C@@H](O)CC2(C)C)C(C)(C)CCC1
- O2 (MNXM735438; chebi:15379), O2, charge 0, SMILES O=O

The same reaction in each source database:
- MetaCyc: 3-hydroxyechinenone + 2 dioxygen + 2 a reduced two electron carrier => adonirubin + 3 H2O + 2 an oxidized electron carrier
- ModelSEED: 2 O2 + 3-hydroxy-4-keto-beta,beta-carotene + 2 Donor-H2 = 3 H2O + Adonirubin + 2 Acceptor

Names: beta-carotene 4-ketolase
EC numbers: 1.14.99.63 (beta-carotene 4-ketolase)
Source identifiers: MetaCyc RXN-8215, ModelSEED rxn44881
MetaNetX MNXR144066
